Enzyme: mRNA 5'-phosphatase
EC 3.6.1.74
Class: Hydrolases > Acting on acid anhydrides > In phosphorus-containing anhydrides
Systematic name: 5'-triphospho-mRNA 5'-phosphohydrolase
Also called: 5'-polynucleotidase; polynucleotide 5'-phosphohydrolase; RNGTT (gene name); CET1 (gene name); mRNA 5'-triphosphate monophosphatase

[Reaction]
- a 5'-triphospho-[mRNA] + H2O = a 5'-diphospho-[mRNA] + phosphate

[Substrates]
- 5'-triphospho-[mRNA]; H2O

[Products]
- 5'-diphospho-[mRNA]; phosphate

[Comment]
- The enzyme, found in eukaryotes and some plus strand RNA viruses (e.g. alphavirus), is involved in mRNA capping. Unlike the eukaryotic enzyme, the viral enzyme requires a purine in the first position of the mRNA. The human enzyme is a multi domain protein that also has the activity of EC 2.7.7.50, mRNA guanylyltransferase.

[Orthologs]
- polynucleotide 5'-triphosphatase (CET1, K01098): budding yeast CTL1, CET1
- mRNA-capping enzyme (RNGTT, K13917): human RNGTT; Arabidopsis AT3G09100, AT5G01290, AT5G28210

[History]
- EC 3.6.1.74 created 2021

[References]
- Itoh N et al. Messenger RNA guanlyltransferase from Saccharomyces cerevisiae. II. Catalytic properties. J Biol Chem 259:13930-6 (1984) PMID:6094533
- Tsukamoto T et al. Cloning and characterization of two human cDNAs encoding the mRNA capping enzyme. Biochem Biophys Res Commun 243:101-8 (1998) PMID:9473487
- Vasiljeva L et al. Identification of a novel function of the alphavirus capping apparatus. RNA 5'-triphosphatase activity of Nsp2. J Biol Chem 275:17281-7 (2000) PMID:10748213
